Reaction: NADH (MNXM10) + pentanal (MNXM730613) = (E)-pent-2-en-1-ol (MNXM731702) + NAD(+) (MNXM8)
Not balanced or not checked.
Compounds:
- NADH (MNXM10; chebi:57945), C21H27N7O14P2, charge -2, SMILES NC(=O)C1=CN([C@@H]2O[C@H](COP(=O)([O-])OP(=O)([O-])OC[C@H]3O[C@@H](N4C=NC5=C4N=CN=C5N)[C@H](O)[C@@H]3O)[C@@H](O)[C@H]2O)C=CC1
- pentanal (MNXM730613; chebi:84069), C5H10O, charge 0, SMILES CCCCC=O
- (E)-pent-2-en-1-ol (MNXM731702; chebi:89943), C5H10O, charge 0, SMILES CC/C=C/CO
- NAD(+) (MNXM8; chebi:57540), C21H26N7O14P2, charge -1, SMILES NC(=O)C1=CC=C[N+]([C@@H]2O[C@H](COP(=O)([O-])OP(=O)([O-])OC[C@H]3O[C@@H](N4C=NC5=C4N=CN=C5N)[C@H](O)[C@@H]3O)[C@@H](O)[C@H]2O)=C1

The same reaction in each source database:
- ModelSEED: NAD + H+ + (E)-2-pentenol = NADH + pentanal

Names: alcohol dehydrogenase [NAD(P)+]; ALCOHOL-DEHYDROGENASE-NADP+-RXN.c.metaexp.CPD-13229_CPD-9053_NAD_NADH; alcohol dehydrogenase [NAD(P)]; alcohol:NAD(P)+ oxidoreductase; aldehyde reductase (NADPH/NADH); retinal reductase; alcohol dehydrogenase [NAD(P)(+)]
EC numbers: 1.1.1.71 (alcohol dehydrogenase [NAD(P)(+)])
Source identifiers: ModelSEED rxn35987
MetaNetX MNXR181322
